Dimethylallyl diphosphate biosynthesis in Escherichia coli O81 (strain ED1a)

Class: Isoprenoid biosynthesis

Sub-pathway: dimethylallyl diphosphate from (2E)-4-hydroxy-3-methylbutenyl diphosphate
Step 1 of 1: 4-hydroxy-3-methylbut-2-enyl diphosphate reductase, gene ispH (ECED1_0026), UniProt B7MNN4, EC 1.17.7.4
  isopentenyl diphosphate + 2 oxidized [2Fe-2S]-[ferredoxin] + H2O = (2E)-4-hydroxy-3-methylbut-2-enyl diphosphate + 2 reduced [2Fe-2S]-[ferredoxin] + 2 H(+) [RHEA:24488]
  dimethylallyl diphosphate + 2 oxidized [2Fe-2S]-[ferredoxin] + H2O = (2E)-4-hydroxy-3-methylbut-2-enyl diphosphate + 2 reduced [2Fe-2S]-[ferredoxin] + 2 H(+) [RHEA:24825]
  Cofactors: [4Fe-4S] cluster
  Function: Catalyzes the conversion of 1-hydroxy-2-methyl-2-(E)-butenyl 4-diphosphate (HMBPP) into a mixture of isopentenyl diphosphate (IPP) and dimethylallyl diphosphate (DMAPP). Acts in the terminal step of the DOXP/MEP pathway for isoprenoid precursor biosynthesis.
  Evidence for the pathway: by sequence model

Sub-pathway: dimethylallyl diphosphate from isopentenyl diphosphate
Step 1 of 1: Isopentenyl-diphosphate Delta-isomerase, gene idi (ECED1_3348), UniProt B7MZ42, EC 5.3.3.2
  isopentenyl diphosphate = dimethylallyl diphosphate [RHEA:23284]
  Cofactors: Mg(2+), Mn(2+)
  Location: Cytoplasm
  Evidence for the pathway: by sequence model
